Reaction: H2O + 3-O-Acetylpapaveroxine <-> H+ + Acetate + Papaveroxine (SABIO-RK)

Papaver somniferum: 3-O-acetylpapaveroxine carboxylesterase (EC 3.1.1.105), CXE2 (A0A0A1EQ07). Source: Acetylation serves as a protective group in noscapine biosynthesis in opium poppy (PMID 25485687).
  - H2O + 3-O-Acetylpapaveroxine => Papaveroxine + H+ + Acetate; tissue stem
Papaver somniferum: 3-O-acetylpapaveroxine carboxylesterase (EC 3.1.1.105), CXE1 (I3PLR2). Source: Acetylation serves as a protective group in noscapine biosynthesis in opium poppy (PMID 25485687).
  - 3-O-Acetylpapaveroxine + H2O => Papaveroxine + H+ + Acetate; tissue stem